leucine-rich repeat neuronal protein 1/2/3
KEGG ortholog K24492
Symbol: LRRN1_2_3

## Functional classification
* KEGG Orthology (KO) > Brite Hierarchies > Protein families: signaling and cellular processes > Domain-containing proteins not elsewhere classified
* Domain-containing proteins not elsewhere classified > Fibronectin (FN) domain-containing proteins > Fibronectin type III domain-containing proteins

## Genes in model organisms
* Homo sapiens (human): LRRN2, LRRN3, LRRN1
* Mus musculus (house mouse): Lrrn1, Lrrn2, Lrrn3
* Rattus norvegicus (rat): Lrrn2, Lrrn1, Lrrn3
* Danio rerio (zebrafish): lrrn3b, lrrn2, lrrn1

## References
* Taguchi A et al. Molecular cloning of novel leucine-rich repeat proteins and their expression in the developing mouse nervous system. Brain Res Mol Brain Res 35:31-40 (1996) PMID:8717337
* Taniguchi H et al. Cloning and expression of a novel gene for a protein with leucine-rich repeats in the developing mouse nervous system. Brain Res Mol Brain Res 36:45-52 (1996) PMID:9011764
